Organism: Homo sapiens

Complexes listed under this subunit:
[this subunit] x2, HEBP2 x2 [PDB; PDB:5gqq]
[this subunit] x2 [PDB; PDB:3aaj, PDB:2zn9, PDB:2zrt, PDB:2zrs]
PEF1-ALG2 complex: [this subunit], PEF1 [CORUM, hu.MAP3; PMID 11278427]

Subunit: PDCD6